MNXR194896: reaction in the MetaNetX namespace

Reaction: alpha-maltotetraose (MNXM1104617) + MdxE (MNXM1137264) = MdxE-ligand complex (MNXM1137263)
Not balanced or not checked.
Compounds:
- alpha-maltotetraose (MNXM1104617; chebi:61988), C24H42O21, charge 0, SMILES OC[C@H]1O[C@H](O[C@H]2[C@H](O)[C@@H](O)[C@@H](O[C@H]3[C@H](O)[C@@H](O)[C@@H](O[C@H]4[C@H](O)[C@@H](O)[C@@H](O)O[C@@H]4CO)O[C@@H]3CO)O[C@@H]2CO)[C@H](O)[C@@H](O)[C@@H]1O
- MdxE (MNXM1137264; sabiorkM:31586)
- MdxE-ligand complex (MNXM1137263; sabiorkM:31585)

The same reaction in each source database:
- SABIO-RK 15454: Maltotetraose + MdxE = MdxE-ligand complex
